Lipid IV(A) biosynthesis in Pseudomonas putida (strain W619)

Class: Glycolipid biosynthesis

Sub-pathway: lipid IV(A) from (3R)-3-hydroxytetradecanoyl-[acyl-carrier-protein] and UDP-N-acetyl-alpha-D-glucosamine
Step 1 of 6: Acyl-[acyl-carrier-protein]--UDP-N-acetylglucosamine O-acyltransferase, gene lpxA (PputW619_4070), UniProt B1JBP8, EC 2.3.1.129
  a (3R)-hydroxyacyl-[ACP] + UDP-N-acetyl-alpha-D-glucosamine = a UDP-3-O-[(3R)-3-hydroxyacyl]-N-acetyl-alpha-D-glucosamine + holo-[ACP] [RHEA:67812]
  Location: Cytoplasm
  Function: Involved in the biosynthesis of lipid A, a phosphorylated glycolipid that anchors the lipopolysaccharide to the outer membrane of the cell.
  Evidence for the pathway: by sequence model
Step 2 of 6: UDP-3-O-acyl-N-acetylglucosamine deacetylase, gene lpxC (PputW619_0950), UniProt B1J3I7, EC 3.5.1.108
  a UDP-3-O-[(3R)-3-hydroxyacyl]-N-acetyl-alpha-D-glucosamine + H2O = a UDP-3-O-[(3R)-3-hydroxyacyl]-alpha-D-glucosamine + acetate [RHEA:67816]
  Cofactors: Zn(2+)
  Evidence for the pathway: by sequence model
Step 4 of 6: UDP-2,3-diacylglucosamine hydrolase, gene lpxH (PputW619_2404), UniProt B1J842, EC 3.6.1.54
  UDP-2-N,3-O-bis[(3R)-3-hydroxytetradecanoyl]-alpha-D-glucosamine + H2O = 2-N,3-O-bis[(3R)-3-hydroxytetradecanoyl]-alpha-D-glucosaminyl 1-phosphate + UMP + 2 H(+) [RHEA:25213]
  Cofactors: Mn(2+)
  Location: Cell inner membrane; Peripheral membrane protein; Cytoplasmic side
  Function: Hydrolyzes the pyrophosphate bond of UDP-2,3-diacylglucosamine to yield 2,3-diacylglucosamine 1-phosphate (lipid X) and UMP by catalyzing the attack of water at the alpha-P atom. Involved in the biosynthesis of lipid A, a phosphorylated glycolipid that anchors the lipopolysaccharide to the outer membrane of the cell.
  Evidence for the pathway: by sequence model
Step 6 of 6: Tetraacyldisaccharide 4'-kinase, gene lpxK (PputW619_1511), UniProt B1J506, EC 2.7.1.130
  a lipid A disaccharide + ATP = a lipid IVA + ADP + H(+) [RHEA:67840]
  Evidence for the pathway: by sequence model
